SynGO synapse annotation of Rpl13
GO-CAM causal activity model. Organism: Mus musculus.
Rationale: Suppl. Table S1 row 3369. Experimental description: "In-depth protein profiling of the postsynaptic density from mouse hippocampus using data-independent acquisition proteomics."

Annotated activities:
1. activity of Rpl13 [cell fractionation, mass spectrometry: PMID 25211037]
   occurs in: synapse (part of hippocampal formation) [PMID 25211037]

Gene products: Rpl13